EC 4.2.3.61: 5-epiaristolochene synthase

Reaction catalysed:
- (2E,6E)-farnesyl diphosphate = (+)-5-epi-aristolochene + diphosphate
Other names: 5-epi-aristolochene synthase; farnesyl pyrophosphate cyclase
Comments:
- Initial cyclization gives (+)-germacrene A in an enzyme bound form which is not released to the medium.
Class: Lyases (EC 4.-.-.-) > Carbon-oxygen lyases (EC 4.2.-.-) > Acting on phosphates (EC 4.2.3.-)
Rhea reactions: (2E,6E)-farnesyl diphosphate = (+)-5-epi-aristolochene + diphosphate (RHEA:28635)
Cofactors recorded on its proteins: Mg(2+) (6)
Pathways recorded on its proteins:
- Secondary metabolite biosynthesis; terpenoid biosynthesis (6)

Swiss-Prot proteins (6 in 3 organisms):
- Capsicum annuum (Capsicum pepper): EAS (O65323)
- Nicotiana attenuata (Coyote tobacco): EAS (Q84LF1), Q84LF0, Q84LF2, Q84LG0
- Nicotiana tabacum (Common tobacco): EAS3 (Q40577)
